Caption: a Schematic illustration of RTK-instructed disassembly of hydrogel Gel Y + Inh for RTKs/PI3K signaling pathway inhibition. b RTK-instructed disassembly of Gel Y + Inh and the chemical structures of hydrogelator Y, its corresponding phosphate Yp, and a RTK inhibitor Inh. Photographs: Gel Y + Inh (left frame) and Gel Y + Inh incubated with SCFR (one type of RTKs) at 37 °C for 3 h (right frame). c Illustration of RTK-insusceptible hydrolgel Gel F + Inh and the chemical structures of hydrogelator F and Inh. Photographs: Gel F + Inh (left frame) and Gel F + Inh incubated with SCFR at 37 °C for 3 h (right frame) (the figure is reproduced from Shi et al. [] with required copyright permission)
Paper: Biomaterials and advanced technologies for the evaluation and treatment of ovarian aging. Meng Wu, et al. J Nanobiotechnology. 2022;20:374. PMC9367160, F9
Pathway figure: Biomaterials and advanced technologies for the evaluation and treatment of ovarian aging
